Riboflavin biosynthesis in Macrococcoides caseolyticum (strain JCSC5402) (Macrococcus caseolyticus)

Class: Cofactor biosynthesis

Sub-pathway: riboflavin from 2-hydroxy-3-oxobutyl phosphate and 5-amino-6-(D-ribitylamino)uracil
Step 1 of 2: 6,7-dimethyl-8-ribityllumazine synthase, gene ribH (MCCL_1452), UniProt B9E7J1, EC 2.5.1.78
  (2S)-2-hydroxy-3-oxobutyl phosphate + 5-amino-6-(D-ribitylamino)uracil = 6,7-dimethyl-8-(1-D-ribityl)lumazine + phosphate + 2 H2O + H(+) [RHEA:26152]
  Evidence for the pathway: by sequence model
